An enzyme

The enzyme described above: Transferred to 5.6.2.5 and 5.6.2.6 and 5.6.2.7
EC 3.6.4.13
Class: Hydrolases > Acting on acid anhydrides > Acting on acid anhydrides to facilitate cellular and subcellular movement

Comment
* Transferred entry: RNA helicase. Now covered by EC 5.6.2.5, RNA 5'-3' helicase, EC 5.6.2.6, RNA 3'-5' helicase and EC 5.6.2.7, DEAD-box RNA helicase

History
* EC 3.6.4.13 created 2009, deleted 2024
